ASF1A (ASF1 anti-silencing function 1 homolog A (S. cerevisiae))
Signalling relations curated in SPIKE. Organism: Homo sapiens.

Upstream: CAF-1 activates (+) ASF1A by physical interaction [Mello 2002, PMID 11897662]
Upstream: CHEK2 inhibits (-) ASF1A by physical interaction [Tyler 2002, PMID 11985607]
Downstream: ASF1A activates (+) CAF-1 by physical interaction, acting on CHAF1B [Mello 2002, PMID 11897662]
Downstream: ASF1A activates (+) the regulation of H3 by EP300 by physical interaction, acting on EP300 [Das 2009, PMID 19270680]
Downstream: ASF1A activates (+) H3 by physical interaction, acting on H3C7 [Tyler 2002, PMID 11985607]
Downstream: ASF1A activates (+) H4 by physical interaction, acting on H4C15 [Tyler 2002, PMID 11985607]
Interacts with: CAF-1 (IP) [PMID 11897662, 18378699]; CHAF1A (Y2H) [PMID 11897662]; TLK1 (IP) [PMID 16189514]; PAFAH1B2 (IP) [PMID 16169070]; H3-H4 (IP) [PMID 20300089]; TAF1 (IP) [PMID 16713569]; VPS28 (IP) [PMID 16169070]